Category: Gonadal Dysgenesis, 46,XY
Organism: Homo sapiens
Source: DisGeNet, disease

Members (9):
CBX2, DHH, DMRT1, MAP3K1, NR0B1, NR5A1, SOX9, SRY, WT1